Text mining of the figure suggests these Homo sapiens genes: NDP, PC, ASS1

Caption: Leaf-specific DEG attributed to photosynthesis are enhanced in SPL13RNAi plants. a Summary of affected metabolites and pathways between drought-stressed EV and SPL13RNAi leaf tissues, b transcripts coding for light-dependent photosynthetic reaction in the chloroplast thylakoids, c carbon dioxide fixation in Calvin cycle in chloroplast stroma region, d photorespiration-associated transcripts involving chloroplast, mitochondria and peroxisome differentially regulated between drought-stressed SPL13RNAi and EV plants. Transcript fold changes are provided in log 2 with red and blue colours representing increased and decreased transcript levels relative to EV. Minor CHO corresponds to minor charbohydrate; TCA, Tricarboxylic acid cycle; OPP, oxidative pentose phosphate pathway. N = 3 biological replicates for each genotype and treatment condition
Paper: Transcriptome-IPMS analysis reveals a tissue-dependent miR156/SPL13 regulatory mechanism in alfalfa drought tolerance. Biruk A. Feyissa, et al. BMC Genomics. 2020;21:721. PMC7574311, F3
Pathway figure: Leaf-specific DEG attributed to photosynthesis are enhanced in SPL13RNAi plants
